Kinetic measurements of one enzymatic reaction
Escherichia coli: glycine C-acetyltransferase (EC 2.3.1.29), kbl (P0AB77). Source: Purification, properties, and N-terminal amino acid sequence of homogeneous Escherichia coli 2-amino-3-ketobutyrate CoA ligase, a pyridoxal phosphate-dependent enzyme (PMID 3117785).
  forward direction
  values for mutant SBD-76, pH 7.5, 25.0 °C: Km(Glycine) 0.012 M, Km(Acetyl-CoA) 5.9e-05 M

Reaction: Glycine + Acetyl-CoA <-> Coenzyme A + 2-Amino-acetoacetate (SABIO-RK)